ZNF169
Organism: Homo sapiens
Identifier: Q14929
Protein name: Zinc finger protein 169

Regulation collected from pathway and interaction resources:
Transcription factors without a cited paper, each regulates transcription of ZNF169: STAT1 [KEGG, PAZAR, DoRothEA confidence A]

Intercellular roles and location: intracellular